benzene oxide
Homo sapiens, Comparative Toxicogenomics Database, MeSH C023372

Benzene oxide binds to protein:
- ALB (PMID 10511253)

Interactions in context:
- Benzene promotes the reaction [benzene oxide binds to ALB protein] (PMID 10511253, 17366815)
- GSTP1 protein results in increased metabolism of benzene oxide (PMID 26554337)
- GSTT1 protein results in increased metabolism of benzene oxide (PMID 26554337)
